undecaprenyl phosphate-alpha-L-ara4FN deformylase
KEGG ortholog K13014
Symbol: arnD
EC: 3.5.1.-

## Reactions catalysed
- Undecaprenyl phosphate alpha-L-Ara4FN + H2O <=> Undecaprenyl phosphate alpha-L-Ara4N + Formate (R07662)

## Pathways
- O-Antigen nucleotide sugar biosynthesis (map00541)
- Metabolic pathways (map01100)
- Cationic antimicrobial peptide (CAMP) resistance (map01503)

## Modules
- Und-P-alpha-L-Ara4N biosynthesis, UDP-Glc => UDP-L-Ara4FN => Und-P-alpha-L-Ara4N (M00761)

## Genes in model organisms
- Escherichia coli K-12 MG1655: arnD
- Pseudomonas aeruginosa PAO1: arnD

## Cross-references
- COG: COG0726

## References
- Breazeale SD et al. A formyltransferase required for polymyxin resistance in Escherichia coli and the modification of lipid A with 4-Amino-4-deoxy-L-arabinose. Identification and function oF UDP-4-deoxy-4-formamido-L-arabinose. J Biol Chem 280:14154-67 (2005) doi:10.1074/jbc.M414265200
- Yan A et al. An undecaprenyl phosphate-aminoarabinose flippase required for polymyxin resistance in Escherichia coli. J Biol Chem 282:36077-89 (2007) doi:10.1074/jbc.M706172200
